enviPath rule Aromatic dicarboxylate > Aromatic carboxylate + CO2: [#8:14]([H])-[c:8]1[c:7][c:6][c:5](-[#6:10](-[#8-:12])=[O:11])[c:1](-[#6](-[#8-])=O)[c:9]1-[#8:13]([H])>>[#8:14]([H])-[c:8]1[c:7][c:6][c:5]([c:1][c:9]1-[#8:13]([H]))-[#6:10](-[#8-:12])=[O:11]

[#8:14]([H])-[c:8]1[c:7][c:6][c:5](-[#6:10](-[#8-:12])=[O:11])[c:1](-[#6](-[#8-])=O)[c:9]1-[#8:13]([H])
[#8:14]([H])-[c:8]1[c:7][c:6][c:5]([c:1][c:9]1-[#8:13]([H]))-[#6:10](-[#8-:12])=[O:11]